Text mining of the figure suggests these Homo sapiens genes: C3, C2, C5

Caption: Description of 3 overlapping-pathways for complement activation: The complement: opsonin C3b, anaphylatoxins C3a and C5a (complement peptides), and membrane-attack complex (MAC, C5b-9), produced by all three pathways. (1) In classical pathway, C1 complex (C1qC1rC1s) formed from C1q, C1r, and C1s attaches antigen–antibody complexes and results in the development of C2 and C4, which form a C3 convertase (C4bC2a). The latter cleaves C3 further into C3b (an opsonin) and C3a (an anaphylatoxin). Binding another C3b to the C3 convertase creates a C5 convertase (C4b2a3b). (2) The lectin pathway is similar to the classical pathway, but it is activated by a complex of sMBL-MASPs instead of classical C1 protease complex (C1qC1rC1s). (3) The alternative pathway (AP) is continuously self-activated in plasma by low-grade hydrolysis (tick-over) of C3 that forms C3(H2O). On pathogen surface or infected tissue, the nondiscriminate tick-over immediately binds factors B and D to form a C3 convertase C3bBb or C3(H2O)Bb to activate more C3b. (4) C3b, which is produced by either of the 3 pathways, opsonizes the target, binds a C3 convertase to generate [C4b2a3b or (C3b)2Bb] trimolecular C5 convertases, and generates more C3b via AP. C5 splits into C5a, which is a strong anaphylatoxin, and C5b, which initiates the terminal lytic cascade to form the complex membrane-attack complex (C5b-9, MAC). C3a and C5a are potent neutrophil and monocyte chemoattractants. In serious COVID-19 patients, complement activation can lead to the harmful inflammatory response. C3, C5, and MASP-2 may act as therapeutic targets [, , –]
Paper: Status of mannose-binding lectin (MBL) and complement system in COVID-19 patients and therapeutic applications of antiviral plant MBLs. Anita Gupta, et al. Mol Cell Biochem. 2021 Mar 21 :1-26. PMC7981598, F5
Pathway figure: Description of 3 overlapping-pathways for complement activation: The complement: opsonin C3b, anaphylatoxins C3a and C5a (complement peptides), and membrane-attack complex (MAC, C5b-9), produced by all three pathways
